Reaction: 12dgr_BS (MNXM468359) + Acyl-CoA (MNXM729261) = CoA (MNXM727276) + Triglyceride (MNXM732994)
Not balanced or not checked.
Compounds:
- 12dgr_BS (MNXM468359; seedM:cpd29684)
- Acyl-CoA (MNXM729261; seedM:cpd11611), C22H31N7O17P3S*, charge -4, SMILES [*]C(=O)SCCNC(=O)CCNC(=O)[C@H](O)C(C)(C)COP(=O)([O-])OP(=O)([O-])OC[C@H]1O[C@@H](N2C=NC3=C(N)N=CN=C32)[C@H](O)[C@@H]1OP(=O)([O-])[O-]
- CoA (MNXM727276; chebi:57287), C21H32N7O16P3S, charge -4, SMILES CC(C)(COP(=O)([O-])OP(=O)([O-])OC[C@H]1O[C@@H](N2C=NC3=C2N=CN=C3N)[C@H](O)[C@@H]1OP(=O)([O-])[O-])[C@@H](O)C(=O)NCCC(=O)NCCS
- Triglyceride (MNXM732994; seedM:cpd11677), C6H5O6*3, charge 0, SMILES [*]C(=O)OCC(COC([*])=O)OC([*])=O

The same reaction in each source database:
- ModelSEED: CoA + Triglyceride = Acyl-CoA + 12dgr_BS

Names: Diacylglycerol O-acyltransferase 1; DGA1

Source identifiers: ModelSEED rxn30105
MetaNetX MNXR179144
